Sfpq: innate immunity interactions
Curated in InnateDB. Organism: Mus musculus.

- Complex of 5 interactors (physical association). pull down, epithelial cell, teratocarcinoma cell line, PMID 15086518
- Eed interacts with Sfpq (physical association). coimmunoprecipitation, stem cell, embryo, PMID 24457600; affinity chromatography technology, PMID 24457600